MNXR194785: molybdenum cofactor guanylyltransferase

Reaction: GTP (MNXM1103553) + MobA (MNXM1137201) = Enzyme-ligand complex (MNXM162296)
Not balanced or not checked.
Compounds:
- GTP (MNXM1103553; chebi:37565), C10H12N5O14P3, charge -4, SMILES NC1=NC2=C(N=CN2[C@@H]2O[C@H](COP(=O)([O-])OP(=O)([O-])OP(=O)([O-])[O-])[C@@H](O)[C@H]2O)C(=O)N1
- MobA (MNXM1137201; sabiorkM:31441)
- Enzyme-ligand complex (MNXM162296; sabiorkM:29030)
EC numbers: 2.7.7.77 (molybdenum cofactor guanylyltransferase)

The same reaction in each source database:
- SABIO-RK 15325: GTP + MobA = Enzyme-ligand complex
